Sauraur_010100012923 regulon
Staphylococcus aureus subsp. aureus USA300_TCH1516, Abasy Atlas

Targets (15):
- Sauraur_010100015817, ferritin
- Sauraur_010100012903, nitrate reductase delta subunit
- Sauraur_010100012873, nitrite reductase (NAD(P)H) large subunit
- Sauraur_010100012908, nitrate reductase gamma subunit
- Sauraur_010100012893, nitrate reductase alpha subunit
- Sauraur_010100012898, nitrate reductase beta subunit
- USA300HOU_0162, bifunctional acetaldehyde-CoA/alcohol dehydrogenase
- USA300HOU_1891, ferritin
- USA300HOU_2378, nitrate reductase beta subunit
- USA300HOU_2382, nitrite reductase (NAD(P)H) large subunit
- USA300HOU_2383, transcriptional regulator NirR
- USA300HOU_2379, nitrate reductase alpha subunit
- USA300HOU_2635, arginine deiminase
- USA300HOU_2377, nitrate reductase delta subunit
- USA300HOU_2376, nitrate reductase gamma subunit
